guanylyl molybdenum cofactor biosynthesis

Organism: Synechococcus elongatus PCC 7942
Source: SynelCyc 26.5

Identifier: PWY-5964
Synonyms: MGD biosynthesis; molybdopterin guanine dinucleotide biosynthesis
Pathway class: Cofactor, Carrier, and Vitamin Biosynthesis
Evidence: computational, experimental
References: PMID 10622725

Summary:
Nitrate is the most abundant source of combined nitrogen for cyanobacterial nutrition. Nitrate is transported into the cyanobacterial cell by a nitrate transport system of the ABC (ATP-binding cassette) type. Once inside the cell, nitrate is reduced to ammonium by two sequential reactions catalyzed by ferredoxin-nitrate reductase and ferredoxin--nitrite reductase, respectively. Ammonium is incorporated into carbon skeletons mainly via the glutamine synthetase/glutamate synthase cycle (see glutamine synthetase type I subunit and glutamate synthase (ferredoxin)).

In Synechococcus elongatus the nirA gene encoding nitrite reductase, the nrtA, nrtB, nrtC and nrtD genes encoding the components of the nitrate transport system, and the narB gene encoding the nitrate reductase are clustered together and constitute an operon, the locus of which has been named narB [PMID 1552905].

However, two other loci involved in nitrate reduction, termed narA and narC, have been identified. The narA locus has been cloned and sequenced, and found to contain genes involved in synthesis and assembly of MoO2-molybdopterin cofactor, a precursor of guanylyl molybdenum cofactor, an essential cofactor of ferredoxin-nitrate reductase [PMID 9495759]. The narC locus was found to carry the mobA2 gene, encoding a molybdopterin-guanine dinucleotide synthase, the gene required for converting MoO2-molybdopterin cofactor to guanylyl molybdenum cofactor. A transposon mutant of mobA2 lacks nitrate reductase activity [PMID 10622725].

Reactions in order:
1. H+ + MoO2-molybdopterin cofactor + GTP => guanylyl molybdenum cofactor + diphosphate (EC 2.7.7.77; RXN0-262)
   enzyme: molybdopterin-guanine dinucleotide synthase, encoded by mobA1 (SYNPCC7942_1189); located in cytosol
   enzyme: molybdopterin-guanine dinucleotide synthase, encoded by mobA2 (SYNPCC7942_1211); evidence: experimental, PMID 10622725

Genes (2): mobA1, mobA2
